ighd (ZFIN:ZDB-GENE-040513-9)
Organism: Danio rerio
Type: Gene Ontology causal activity model

Annotated activities:
- ighd acts causally upstream of or within response to lipopolysaccharide [PMID 25725401]